thiamine diphosphate biosynthesis I (E. coli)

Organism: Escherichia coli K-12 MG1655
Source: EcoCyc 27.1

Reaction steps:
1. 2-[(2R,5Z)-2-carboxy-4-methylthiazol-5(2H)-ylidene]ethyl phosphate + 4-amino-2-methyl-5-(diphosphomethyl)pyrimidine + 2 H+ => thiamine phosphate + CO2 + diphosphate (EC 2.5.1.3; RXN-12611)
   enzyme: thiamine phosphate synthase, encoded by thiE (b3993); evidence: experimental
2. thiamine phosphate + ATP => thiamine diphosphate + ADP (EC 2.7.4.16; THI-P-KIN-RXN)
   enzyme: thiamine monophosphate kinase, encoded by thiL (b0417); cofactors: Mg2+; activated by K+, Rb+ (allosteric), ammonium; inhibited by ADP, N-ethylmaleimide, diphosphate, AMP (noncompetitive), pyrithiamine phosphate (competitive), p-chloromercuribenzoate, EDTA; Km ATP 270 µM, thiamine phosphate 11 µM; evidence: experimental, PMID 6284709, 4567662

Genes (2): thiE, thiL

Identifier: PWY-6894
Synonyms: vitamin B1 biosynthesis; thiamin diphosphate biosynthesis I (E. coli)
Pathway class: Thiamine Diphosphate Biosynthesis
Part of: superpathway of thiamine diphosphate biosynthesis I
Linked pathways: 2-[(2R,5Z)-2-carboxy-4-methylthiazol-5(2H)-ylidene]ethyl phosphate -> thiazole component of thiamine diphosphate biosynthesis I; 4-amino-2-methyl-5-(diphosphomethyl)pyrimidine -> 4-amino-2-methyl-5-diphosphomethylpyrimidine biosynthesis I
